Metabolomic alterations in invasive ductal carcinoma of breast: A comprehensive metabolomic study using tissue and serum samples
Metabolomic alterations in invasive ductal carcinoma of breast: A comprehensive metabolomic study using tissue and serum samples. Tushar H. More, et al. Oncotarget. 2018 Jan 5;9(2):2678-2696. PMC5788669, F4

Metabolites identified in this study are shown along with a box plot illustrating normalized concentration differences of metabolite in IDC tissue (red box) and control (green box). While, metabolites not identified in this study are represented with a dotted blue lines.
